Loss of Arabidopsis thaliana Dynamin-Related Protein 2B Reveals Separation of Innate Immune Signaling Pathways
Loss of Arabidopsis thaliana Dynamin-Related Protein 2B Reveals Separation of Innate Immune Signaling Pathways. John M. Smith, et al. PLoS Pathog. 2014 Dec;10(12):e1004578. PMC4270792, F8

Flg22-binding to FLS2 and its co-receptor BAK1 initiates at least three distinct branches of flg22-signaling networks that are differentially affected by loss of DRP2B compared to wildtype plants. All tested RbohD/Ca2+-dependent responses are increased in drp2b plants (blue box) consistent with DRP2's function as a negative regulator of these responses. Loss of DRP2B has no effect upon flg22-induced MAPK pathway activation (brown box) implying that DRP2B has no apparent role in the MAPK pathway. However, drp2b displays decreased PR1 mRNA expression in response to flg22, which occurs independently of RbohD (green box) and may be at least in part, independent of SA. Correlating with decreased transcription of PR1, drp2b plants show decreased resistance to bacterial pathogen infection (Pto DC3000) (gray box) indicating that DRP2B is a positive regulator of resistance to this bacterial strain. The non-canonical combination of phenotypic defects observed in drp2b may be in part due to altered vesicular trafficking of FLS2 and potentially other yet unknown PM-resident cargo proteins. For simplicity, not all known components of the flg22-signaling network are included in this model.

Text mining of the figure suggests these Homo sapiens genes: BAK1
